MNXR120710: acyl-[acyl-carrier-protein] 4-desaturase

Reaction: a (4Z,9Z)-hexadec-4,9-dienoyl-[acp] + 2 an oxidized ferredoxin [iron-sulfur] cluster + 2 H2O = 2 a reduced ferredoxin [iron-sulfur] cluster + 2 H(+) + O-(S-9Z-hexadecenoylpantetheine-4'-phosphoryl)-L-serine residue + O2
Mass and charge balanced.
Compounds:
- a (4Z,9Z)-hexadec-4,9-dienoyl-[acp] (MNXM166746; metacycM:4Z-9Z-Hexadec-4-9-dienoyl-acp), C30H51N3O9PS*2, charge -1, SMILES [*]N[C@@H](COP(=O)([O-])OCC(C)(C)[C@@H](O)C(=O)NCCC(=O)NCCSC(=O)CC/C=C\CCC/C=C\CCCCCC)C([*])=O
- an oxidized ferredoxin [iron-sulfur] cluster (MNXM178; metacycM:Oxidized-ferredoxins), Fe2S2*8, charge 2, SMILES [*][*][Fe+3]1([*][*])[S-2][Fe+3]([*][*])([*][*])[S-2]1
- H2O (WATER; mnx:WATER), H2O, charge 0, SMILES [H]O[H]
- a reduced ferredoxin [iron-sulfur] cluster (MNXM169; metacycM:Reduced-ferredoxins), Fe2S2*8, charge 1, SMILES [*][*][Fe+2]1([*][*])[S-2][Fe+3]([*][*])([*][*])[S-2]1
- H(+) (MNXM1; mnx:PROTON), H, charge 1, SMILES [H+]
- O-(S-9Z-hexadecenoylpantetheine-4'-phosphoryl)-L-serine residue (MNXM5881; chebi:83989), C30H53N3O9PS*2, charge -1, SMILES [*]N[C@@H](COP(=O)([O-])OCC(C)(C)[C@@H](O)C(=O)NCCC(=O)NCCSC(=O)CCCCCCC/C=C\CCCCCC)C([*])=O
- O2 (MNXM735438; chebi:15379), O2, charge 0, SMILES O=O
EC numbers: 1.14.19.11 (acyl-[acyl-carrier-protein] 4-desaturase)

The same reaction in each source database:
- MetaCyc RXN-17168: a palmitoleoyl-[acp] + 2 a reduced ferredoxin [iron-sulfur] cluster + dioxygen + 2 H+ = a (4Z,9Z)-hexadec-4,9-dienoyl-[acp] + 2 an oxidized ferredoxin [iron-sulfur] cluster + 2 H2O
